phosphatidate cytidylyltransferase
Rhea reaction RHEA:16229

Enzyme classification: EC 2.7.7.41, phosphatidate cytidylyltransferase
Equation: a 1,2-diacyl-sn-glycero-3-phosphate + CTP + H(+) = a CDP-1,2-diacyl-sn-glycerol + diphosphate
Left side:
- a 1,2-diacyl-sn-glycero-3-phosphate [1,2-diacyl-sn-glycerol 3-phosphate(2−)]: CHEBI:58608; formula C5H5O8PR2, charge -2; SMILES [1*]C(=O)OC[C@H](COP(=O)([O-])[O-])OC([2*])=O
- CTP [CTP(4−)]: CHEBI:37563; formula C9H12N3O14P3, charge -4; SMILES Nc1ccn([C@@H]2O[C@H](COP(=O)([O-])OP(=O)([O-])OP(=O)([O-])[O-])[C@@H](O)[C@H]2O)c(=O)n1
- H(+) [hydron]: CHEBI:15378; formula H, charge 1; SMILES [H+]
Right side:
- a CDP-1,2-diacyl-sn-glycerol [CDP-diacylglycerol(2−)]: CHEBI:58332; formula C14H17N3O15P2R2, charge -2; SMILES [1*]C(=O)OC[C@H](COP(=O)([O-])OP(=O)([O-])OC[C@H]1O[C@@H](n2ccc(N)nc2=O)[C@H](O)[C@@H]1O)OC([2*])=O
- diphosphate [diphosphate(3−)]: CHEBI:33019; formula HO7P2, charge -3; SMILES O=P([O-])([O-])OP(=O)([O-])O
Reaction SMILES (left to right): [1*]C(=O)OC[C@H](COP(=O)([O-])[O-])OC([2*])=O.NC1=NC(=O)N([C@@H]2O[C@H](COP(=O)([O-])OP(=O)([O-])OP(=O)([O-])[O-])[C@@H](O)[C@H]2O)C=C1.[H+]>>[1*]C(=O)OC[C@H](COP(=O)([O-])OP(=O)([O-])OC[C@H]1O[C@@H](N2C=CC(N)=NC2=O)[C@H](O)[C@@H]1O)OC([2*])=O.O=P([O-])([O-])OP(=O)([O-])O
Status: approved, chemically balanced.
Gene Ontology function: GO:0004605 phosphatidate cytidylyltransferase activity
Cross-references: EcoCyc CDPDIGLYSYN-RXN; MetaCyc CDPDIGLYSYN-RXN; KEGG R01799
General form of 3 reaction(s):
- 1-hexadecanoyl-2-(5Z,8Z,11Z,14Z-eicosatetraenoyl)-sn-glycero-3-phosphate + CTP + H(+) = 1-hexadecanoyl-2-(5Z,8Z,11Z,14Z-eicosatetraenoyl)-sn-glycero-3-cytidine-5'-diphosphate + diphosphate (RHEA:45652)
- 1-octadecanoyl-2-(9Z-octadecenoyl)-sn-glycero-3-phosphate + CTP + H(+) = 1-octadecanoyl-2-(9Z-octadecenoyl)-sn-glycero-3-cytidine-5'-diphosphate + diphosphate (RHEA:45664)
- 1-octadecanoyl-2-(4Z,7Z,10Z,13Z,16Z,19Z-docosahexaenoyl)-sn-glycero-3-phosphate + CTP + H(+) = 1-octadecanoyl-2-(4Z,7Z,10Z,13Z,16Z,19Z-docosahexaenoyl)-sn-glycero-3-cytidine-5'-diphosphate + diphosphate (RHEA:45668)

Enzymes curated in Swiss-Prot (71 proteins, 54 organisms):
- Arabidopsis thaliana (Mouse-ear cress): CDS1, Phosphatidate cytidylyltransferase 1 (O04928; experimental; PMID:20442275); CDS2, Phosphatidate cytidylyltransferase 2 (O49639; experimental; PMID:20442275); CDS3, Phosphatidate cytidylyltransferase 3 (Q1PE48; experimental; PMID:20442275); CDS4, Phosphatidate cytidylyltransferase 4, chloroplastic (Q94A03; experimental; PMID:20442275); CDS5, Phosphatidate cytidylyltransferase 5, chloroplastic (Q9M001; experimental; PMID:20442275)
- Drosophila melanogaster (Fruit fly): Cds, Phosphatidate cytidylyltransferase, photoreceptor-specific (P56079; experimental; PMID:7816135, PMID:24603715, PMID:26791243); CG33331, Phosphatidate cytidylyltransferase, mitochondrial (Q8INF2; physiological direction left-to-right; by similarity)
- Escherichia coli (strain K12): cdsA, Phosphatidate cytidylyltransferase (P0ABG1; physiological direction left-to-right; experimental; PMID:2995359); ynbB, Putative phosphatidate cytidylyltransferase YnbB (P76091; curator inference; PMID:30739787)
- Homo sapiens (Human): CDS2, Phosphatidate cytidylyltransferase 2 (O95674; physiological direction left-to-right; experimental; PMID:25375833); CDS1, Phosphatidate cytidylyltransferase 1 (Q92903; physiological direction left-to-right; experimental; PMID:9407135); TAMM41, Phosphatidate cytidylyltransferase, mitochondrial (Q96BW9; physiological direction left-to-right; by similarity)
- Rattus norvegicus (Rat): Tamm41, Phosphatidate cytidylyltransferase, mitochondrial (D3ZKT0; physiological direction left-to-right; experimental; PMID:29253589); Cds1, Phosphatidate cytidylyltransferase 1 (O35052; physiological direction left-to-right; experimental; PMID:29253589, PMID:30862571, PMID:9083091, PMID:9345289); Cds2, Phosphatidate cytidylyltransferase 2 (Q91XU8; physiological direction left-to-right; experimental; PMID:29253589)
- Saccharomyces cerevisiae (strain ATCC 204508 / S288c) (Baker's yeast): CDS1, Phosphatidate cytidylyltransferase (P38221; experimental; PMID:2822695); TAM41, Phosphatidate cytidylyltransferase, mitochondrial (P53230; physiological direction left-to-right; experimental; PMID:23623749)
- Schizosaccharomyces pombe (strain 972 / ATCC 24843) (Fission yeast): tam41, Phosphatidate cytidylyltransferase, mitochondrial (O74339; physiological direction left-to-right; experimental; PMID:31178220); SPBC13A2.03, Putative phosphatidate cytidylyltransferase (Q9P381)
- Solanum tuberosum (Potato): CDS1, Phosphatidate cytidylyltransferase 1 (O04940; experimental; PMID:9085581)
- Aquifex aeolicus (strain VF5): cdsA, Phosphatidate cytidylyltransferase (O67292; physiological direction left-to-right; by similarity)
- Bacillus subtilis (strain 168): cdsA, Phosphatidate cytidylyltransferase (O31752; physiological direction left-to-right; by similarity)
- Bos taurus (Bovine): CDS2, Phosphatidate cytidylyltransferase 2 (A0JNC1; physiological direction left-to-right; by similarity); TAMM41, Phosphatidate cytidylyltransferase, mitochondrial (Q32L81; physiological direction left-to-right; by similarity)
- Brucella abortus (strain 2308): cdsA, Phosphatidate cytidylyltransferase (Q2YRP9; physiological direction left-to-right; by similarity)
- Brucella abortus biovar 1 (strain 9-941): cdsA, Phosphatidate cytidylyltransferase (P0C102; physiological direction left-to-right; by similarity)
- Brucella melitensis biotype 1 (strain ATCC 23456 / CCUG 17765 / NCTC 10094 / 16M): cdsA, Phosphatidate cytidylyltransferase (Q8YHH2; physiological direction left-to-right; by similarity)
- Brucella suis biovar 1 (strain 1330): cdsA, Phosphatidate cytidylyltransferase (Q8G0E0; physiological direction left-to-right; by similarity)
- Caenorhabditis briggsae: CBG04116, Phosphatidate cytidylyltransferase, mitochondrial (Q61X59; physiological direction left-to-right; by similarity)
- Caenorhabditis elegans: cdgs-1, Phosphatidate cytidylyltransferase (P53439); Y71F9B.2, Phosphatidate cytidylyltransferase, mitochondrial (Q9N4G7; physiological direction left-to-right; by similarity)
- Chlamydia muridarum (strain MoPn / Nigg): cdsA, Phosphatidate cytidylyltransferase (Q9PJU1; physiological direction left-to-right; by similarity)
- Chlamydia pneumoniae (Chlamydophila pneumoniae): cdsA, Phosphatidate cytidylyltransferase (Q9Z7Y6; physiological direction left-to-right; by similarity)
- Chlamydia trachomatis serovar D (strain ATCC VR-885 / DSM 19411 / UW-3/Cx): cdsA, Phosphatidate cytidylyltransferase (O84457; physiological direction left-to-right; by similarity)
- Danio rerio (Zebrafish) (Brachydanio rerio): tamm41, Phosphatidate cytidylyltransferase, mitochondrial (Q3B7H2; physiological direction left-to-right; by similarity)
- Dictyostelium discoideum (Social amoeba): DDB_G0277049, Phosphatidate cytidylyltransferase, mitochondrial (Q550P4; physiological direction left-to-right; by similarity); cdsA, Probable phosphatidate cytidylyltransferase (Q55D90)
- Encephalitozoon cuniculi (strain GB-M1) (Microsporidian parasite): CDS1, Phosphatidate cytidylyltransferase (Q95ZE3)
- Escherichia coli O157:H7: cdsA, Phosphatidate cytidylyltransferase (P0ABG2; physiological direction left-to-right; by similarity)
- Haemophilus influenzae (strain ATCC 51907 / DSM 11121 / KW20 / Rd): cdsA, Phosphatidate cytidylyltransferase (P44937; physiological direction left-to-right; by similarity)
- Helicobacter pylori (strain ATCC 700392 / 26695) (Campylobacter pylori): cdsA, Phosphatidate cytidylyltransferase (O25004; physiological direction left-to-right; by similarity)
- Helicobacter pylori (strain J99 / ATCC 700824) (Campylobacter pylori J99): cdsA, Phosphatidate cytidylyltransferase (Q9ZML7; physiological direction left-to-right; by similarity)
- Mus musculus (Mouse): Cds1, Phosphatidate cytidylyltransferase 1 (P98191; physiological direction left-to-right; by similarity); Tamm41, Phosphatidate cytidylyltransferase, mitochondrial (Q3TUH1; physiological direction left-to-right; by similarity); Cds2, Phosphatidate cytidylyltransferase 2 (Q99L43; physiological direction left-to-right; by similarity)
- Mycobacterium bovis (strain ATCC BAA-935 / AF2122/97): cdsA, Phosphatidate cytidylyltransferase (P63759; physiological direction left-to-right; by similarity)
- Mycobacterium leprae (strain TN): cdsA, Phosphatidate cytidylyltransferase (Q9CBU1; physiological direction left-to-right; by similarity)
- Mycobacterium tuberculosis (strain ATCC 25618 / H37Rv): cdsA, Phosphatidate cytidylyltransferase (P9WPF7; physiological direction left-to-right; by similarity)
- Mycobacterium tuberculosis (strain CDC 1551 / Oshkosh): cdsA, Phosphatidate cytidylyltransferase (P9WPF6; physiological direction left-to-right; by similarity)
- Mycoplasmoides genitalium (strain ATCC 33530 / DSM 19775 / NCTC 10195 / G37) (Mycoplasma genitalium): cdsA, Putative phosphatidate cytidylyltransferase (Q49433; physiological direction left-to-right; by similarity)
- Mycoplasmoides pneumoniae (strain ATCC 29342 / M129 / Subtype 1) (Mycoplasma pneumoniae): cdsA, Putative phosphatidate cytidylyltransferase (P75160; physiological direction left-to-right; by similarity)
- Pseudomonas aeruginosa (strain ATCC 15692 / DSM 22644 / CIP 104116 / JCM 14847 / LMG 12228 / 1C / PRS 101 / PAO1): cdsA, Phosphatidate cytidylyltransferase (Q59640; physiological direction left-to-right; by similarity)
- Rickettsia bellii (strain RML369-C): cdsA, Phosphatidate cytidylyltransferase (Q1RII7; physiological direction left-to-right; by similarity)
- Rickettsia conorii (strain ATCC VR-613 / Malish 7): cdsA, Phosphatidate cytidylyltransferase (Q92I31; physiological direction left-to-right; by similarity)
- Rickettsia felis (strain ATCC VR-1525 / URRWXCal2) (Rickettsia azadi): cdsA, Phosphatidate cytidylyltransferase (Q4ULR7; physiological direction left-to-right; by similarity)
- Rickettsia prowazekii (strain Madrid E): cdsA, Phosphatidate cytidylyltransferase (Q9ZDA8; physiological direction left-to-right; by similarity)
- Rickettsia typhi (strain ATCC VR-144 / Wilmington): cdsA, Phosphatidate cytidylyltransferase (Q68WV5; physiological direction left-to-right; by similarity)
- Shigella flexneri: cdsA, Phosphatidate cytidylyltransferase (P0ABG3; physiological direction left-to-right; by similarity)
- Staphylococcus aureus (strain COL): cdsA, Phosphatidate cytidylyltransferase (Q5HGH0; physiological direction left-to-right; by similarity)
- Staphylococcus aureus (strain MRSA252): cdsA, Phosphatidate cytidylyltransferase (Q6GHH4; physiological direction left-to-right; by similarity)
- Staphylococcus aureus (strain MSSA476): cdsA, Phosphatidate cytidylyltransferase (Q6G9V2; physiological direction left-to-right; by similarity)
- Staphylococcus aureus (strain MW2): cdsA, Phosphatidate cytidylyltransferase (Q7A121; physiological direction left-to-right; by similarity)
- Staphylococcus aureus (strain Mu50 / ATCC 700699): cdsA, Phosphatidate cytidylyltransferase (Q99UL1; physiological direction left-to-right; by similarity)
- Staphylococcus aureus (strain N315): cdsA, Phosphatidate cytidylyltransferase (Q7A5Y4; physiological direction left-to-right; by similarity)
- Staphylococcus epidermidis (strain ATCC 12228 / FDA PCI 1200): cdsA, Phosphatidate cytidylyltransferase (Q8CST9; physiological direction left-to-right; by similarity)
- Staphylococcus epidermidis (strain ATCC 35984 / DSM 28319 / BCRC 17069 / CCUG 31568 / BM 3577 / RP62A): cdsA, Phosphatidate cytidylyltransferase (Q5HPT0; physiological direction left-to-right; by similarity)
- Staphylococcus haemolyticus (strain JCSC1435): cdsA, Phosphatidate cytidylyltransferase (Q4L5W3; physiological direction left-to-right; by similarity)
- Staphylococcus saprophyticus subsp. saprophyticus (strain ATCC 15305 / DSM 20229 / NCIMB 8711 / NCTC 7292 / S-41): cdsA, Phosphatidate cytidylyltransferase (Q49X46; physiological direction left-to-right; by similarity)
- Synechocystis sp. (strain ATCC 27184 / PCC 6803 / Kazusa): cdsA, Phosphatidate cytidylyltransferase (P73548; physiological direction left-to-right; by similarity)
- Thermotoga maritima (strain ATCC 43589 / DSM 3109 / JCM 10099 / NBRC 100826 / MSB8): cdsA, Phosphatidate cytidylyltransferase (Q9X1B7; physiological direction left-to-right; by similarity)
- Xenopus laevis (African clawed frog): tamm41, Phosphatidate cytidylyltransferase, mitochondrial (Q6DJM2; by similarity)

Literature: PMID:23623749, PMID:8557688, PMID:29253589
